MNXR171308: reaction in the MetaNetX namespace

Reaction: D-2-aminohexanoate = L-2-aminohexanoate
Mass and charge balanced.

The same reaction in each source database:
- Rhea 59400: L-2-aminohexanoate = D-2-aminohexanoate
